Pathway figure: Non-oxidative pentose phosphate pathway in M
Paper: Metabolic processes of Methanococcus maripaludis and potential applications. Nishu Goyal, et al. Microb Cell Fact. 2016;15:107. PMC4902934, F6

Caption: Non-oxidative pentose phosphate pathway in M. maripaludis with associated ORFs. The enzymes corresponding to the various reaction numbers are: 30. Transketoloase (2.2.1.1, tkl); 31. ribulose-phosphate 3-epimerase (5.1.3.1, rpe); 32. ribose-5-phosphate isomerase (5.3.1.6); 33. transketoloase (2.2.1.1, tkt); 34. translaldolase (2.2.1.2, tal)
